Reaction: PMF (MNXM01) [side 1] + 2-phenylethylamine (MNXM660) [side 2] = PMF (MNXM01) [side 2] + 2-phenylethylamine (MNXM660) [side 1]
Mass and charge balanced. Transport between compartments.
Compounds:
- PMF (MNXM01; mnx:PMF), H, charge 1, SMILES [H+]
- 2-phenylethylamine (MNXM660; chebi:225237), C8H12N, charge 1, SMILES [NH3+]CCC1=CC=CC=C1

The same reaction in each source database:
- ModelSEED: H+ [inside] + Phenethylamine [outside] = H+ [outside] + Phenethylamine [inside]

Names: Phenethylamine transport via proton antiport

Source identifiers: ModelSEED rxn12533
MetaNetX MNXR137056
